ARSG: pathway-derived functional interactions
Reactome functional interaction network. Organism: Homo sapiens.

- ARSG is acted on by [expression control] TCF12.
- ARSG is functionally linked, without direction, to [catalysis, inhibition] SUMF1.
- ARSG is inhibited by (-) [inhibition] SUMF2.